Nociceptive pathway, neuropathic pain models, and major glial cell types
GLIAL CELLS IN NEUROPATHIC PAIN. Temugin Berta, et al. Physiol Rev. 2026 Oct 01;106(4). PMC13276489, F1

Nociceptive pathway, neuropathic pain models, and major glial cell types. A: Illustration of the neuronal pathway underlying nociceptive pain. Nociceptor afferents transmit signals from the periphery through the dorsal root ganglia (DRG) to the spinal cord (SC), where local interneurons and descending pathways modulate the signals before relaying them to the brain. B: Peripheral nerve injury induces neuropathic pain. Several widely used animal models include: spared nerve injury (SNI), which involves ligating and transecting the tibial and common peroneal nerves while leaving the sural nerve intact; chronic constriction injury (CCI), which involves placing ligatures around the sciatic nerve; partial sciatic nerve ligation (PSNL), which creates a partial ligation of the sciatic nerve; and spinal nerve ligation (SNL), which involves ligating and transecting the L5 spinal nerve. C and D: Glial cells interact with neurons in both peripheral and central nervous systems. In the peripheral nervous system, satellite glial cells (SGCs) surround the cell bodies of all sensory neurons in the DRG, while Schwann cells myelinate the axons of Aβ and Aδ afferents. In the central nervous system, microglia patrol the tissue environment, astrocytes provide metabolic and synaptic support to neurons, and oligodendrocytes myelinate neuronal axons. Figure created using a licensed version of Biorender.com
